Measured equilibrium constants and enthalpies of enzyme-catalysed reactions
D-sorbitol 6-phosphate(aq) + NAD(aq) = D-fructose 6-phosphate(aq) + NADH(aq)
  Shockley T.E.; Pride H.S.; J. Bacteriol.; 77 695 (1959). Buffer: Tris (0.035 mol dm-3).
  - K' 2.2, T 298.15 K, pH 9.31, rating C

Thermodynamics of the reactions of sorbitol-6-phosphate dehydrogenase (EC 1.1.1.140), NIST TECRDB.